Schematic diagram of the jasmonic acid signalling pathway of T
Regulation Mechanism of MYC Family Transcription Factors in Jasmonic Acid Signalling Pathway on Taxol Biosynthesis. Yunpeng Cui, et al. Int J Mol Sci. 2019 Apr;20(8):1843. PMC6515281, F9

Schematic diagram of the jasmonic acid signalling pathway of T. media and its regulation of the paclitaxel biosynthesis pathway gene by the MYC transcription factor. The yellow solid line indicates that the upregulation or regulation is activated, the red solid line indicates a large upregulation, and the dark red solid line indicates a very large upregulation. The yellow dotted line indicates that there may be regulation, and the blue solid line indicates inhibition.
